Reaction: ATP + H2O <-> Diphosphate + AMP (SABIO-RK)

Arabidopsis thaliana: In phosphorous-containing anhydrides (EC 3.6.1), NUDT1 (Q9CA40). Source: A nudix enzyme removes pyrophosphate from dihydroneopterin triphosphate in the folate synthesis pathway of bacteria and plants (PMID 15611104).
  - ATP + H2O => AMP + Diphosphate; cofactor Mg2+
Methanocaldococcus jannaschii: nucleoside-triphosphate diphosphatase (EC 3.6.1.9), MJ0226 (Q57679). Source: Structure-based identification of a novel NTPase from Methanococcus jannaschii (PMID 10404228).
  - ATP + H2O => AMP + Diphosphate; recombinant; pH 7.6, 80 °C; Km(ATP) 0.00704 M, kcat/Km(ATP) 150 M^-1 s^-1, concentration(unknown compound) 0.0001558 M, kcat 1.02 s^-1
Mus musculus: nucleoside-triphosphate diphosphatase (EC 3.6.1.9).
  - ATP + H2O => AMP + Diphosphate; recombinant; pH 9, 37 °C; Km(ATP) 4.6e-05 M, kcat 16 s^-1, concentration(ATP) 0 to 0.001 M
Mycobacterium smegmatis: ATP diphosphatase (EC 3.6.1.8).
  - H2O + ATP => AMP + Diphosphate; rate law Michaelis-Menten; recombinant; pH 9.6, 37 °C; Km(ATP) 0.001 ± 0.0002 M, Vmax 1.833e-05 ± 1.667e-06 mol s^-1 g^-1, concentration(unknown compound) 0.05 mg/ml, concentration(ATP) 0.0001 to 0.002 M, concentration(Mg2+) 0.005 M, kcat 0.7 ± 0.06667 s^-1, kcat/Km(ATP) 700 M^-1 s^-1
Mycobacterium tuberculosis: ATP diphosphatase (EC 3.6.1.8).
  - ATP + H2O => Diphosphate + AMP; rate law Michaelis-Menten; recombinant; pH 9.6, 37 °C; concentration(ATP) 0.0001 to 0.002 M, concentration(Mg2+) 0.005 M, kcat/Km(ATP) 516.7 M^-1 s^-1, Vmax 2.167e-05 ± 1.667e-06 mol s^-1 g^-1, kcat 0.8067 ± 0.085 s^-1, Km(ATP) 0.0016 ± 0.0003 M, concentration(unknown compound) 0.05 mg/ml
Rattus norvegicus: phosphodiesterase I (EC 3.1.4.1). Source: Characterization of a new plasma membrane-associated ecto-5`-phosphodiesterase/nucleotide-pyrophosphatase from rat hepatocarcinoma AS-30D cells (PMID 11579996).
  - H2O + ATP => Diphosphate + AMP; tissue hepatoma cell; rate law Michaelis-Menten; pH 9.6, 37 °C; concentration(ATP) 0.004 M, Km(ATP) 0.0004 M
  - H2O + ATP => Diphosphate + AMP; tissue liver; rate law Michaelis-Menten; pH 9.6, 37 °C; Km(ATP) 5e-05 M, concentration(ATP) 0.004 M
Rattus norvegicus: nucleoside-triphosphate diphosphatase (EC 3.6.1.9).
  - H2O + ATP => AMP + Diphosphate; rate law Michaelis-Menten; pH 8.9, 25 °C; Vmax 0.0002917 mol s^-1 g^-1, concentration(unknown compound) 0.00016 mg/ml, Km(ATP) 0.00078 M